MAPK pathway map and expression level analysis of genes involved in ZGB expression at 24 hours in other periods and varieties
Transcriptome analysis reveals early activation of MAPK pathways involved in the resistance of Setaria italica against Pyricularia setariae. Shang Feng, et al. Front Plant Sci. 2025 Nov 27;16(NA). PMC12695818, F9

MAPK pathway map and expression level analysis of genes involved in ZGB expression at 24 hours in other periods and varieties. From top to bottom, they are ZGB and JG19. From left to right, they are 12h, 24h, 36h, 48h, and 72h

Automatic matches of the figure's words to Homo sapiens gene names (unchecked): MKS1
